Organism: Homo sapiens
Source: CORUM
Cell line: HEK293T cells
Purification: bioluminescence resonance energy transfer
Reference: PMID 24723492

Subunits (2):
- F2RL3 (F2R like thrombin or trypsin receptor 3): Proteinase-activated receptor 4
- P2RY12 (purinergic receptor P2Y12): P2Y purinoceptor 12

Complex: F2RL3-P2RY12 cpmplex
PAR4, a low-affinity thrombin receptor in human platelets, participates in sustained platelet activation in a P2Y12-dependent manner. PAR4 and P2Y12 directly interact to coregulate Akt signaling after PAR4 activation. Heterodimerization is promoted by a PAR4 agonist and inhibited by a P2Y12R antagonist (PMID: 24723492).
Synonyms: PAR4-P2RY12 complex
Functions: G protein-coupled receptor signaling pathway; blood coagulation; platelet activation; G protein-coupled purinergic nucleotide receptor signaling pathway; purinergic nucleotide receptor signaling pathway
